SKA2 (Homo sapiens): relations recorded in Comparative Toxicogenomics Database
This database curates links between chemicals and genes. Its gene-to-gene pairs are inferred by rule, often only because both genes are linked to the same chemical, so the cited papers may not show a direct effect.

SKA2 has its expression controlled by INS [PMID 28628672]; NOG [PMID 27188386].
SKA2 has its state changed by ABCB1 [PMID 25728017, 28903495]; ALAD [PMID 16341691, 19515364, 20510440, 28903495, 30025905, 30081045]; ALDH2 [PMID 28212632, 28903495]; AQP7 [PMID 11972053, 32406909]; AQP9 [PMID 11972053, 19341753, 32406909]; AS3MT [PMID 28537708, 32406909]; BACH1 [PMID 28903495, 36096218]; CTSL [PMID 23968587, 32406909]; GCLM [PMID 25728017, 28903495]; GSTO1 [PMID 16930657, 32406909]; GSTT1 [PMID 25728017, 28903495]; HECTD4 [PMID 28212632, 28903495]; MT2A [PMID 22005883, 28903495]; MYL2 [PMID 28212632, 28903495]; PNP [PMID 12928150, 19248796, 32406909]; SLC11A2 [PMID 25483413, 28903495]; SLC4A7 [PMID 17687451, 28903495]; SLCO1B1 [PMID 16479312, 32406909]; STIM1 [PMID 24953315, 28903495]; TRPC1 [PMID 24953315, 28903495]; VDR [PMID 19515364, 20692022, 23433214, 28903495].
SKA2 is affected by 3-isobutyl-1-methyl-7H-xanthine [PMID 28628672]; 4,4'-sulfonyldiphenol [PMID 28628672]; CGP 52608 [PMID 28238834]; Copper [PMID 20971185]; Enterolactone [PMID 19167446]; FR900359 [PMID 37730182]; Lactic Acid [PMID 30851411]; N-Nitrosopyrrolidine [PMID 32234424]; Resveratrol [PMID 19167446, 23557933]; aflatoxin M1 [PMID 30928695]; all-trans-retinoic acid [PMID 33167477]; arsenite(3-) [PMID 32406909]; benzo[a]pyrene [PMID 19770486, 20064835, 27901495]; bisphenol F [PMID 28628672]; cadmium atom [PMID 35301059]; calcitriol [PMID 21592394]; carbamazepine [PMID 25979313]; cisplatin [PMID 27392435, 27594783]; cobalt dichloride [PMID 19320972]; coumestrol [PMID 19167446]; cyclosporin A [PMID 20106945, 25562108, 27989131]; dexamethasone [PMID 28628672]; dorsomorphin [PMID 27188386]; doxorubicin [PMID 29803840]; indometacin [PMID 28628672].
SKA2 is affected by lead(0) [PMID 28903495]; methotrexate [PMID 17400583, 24657277]; methylparaben [PMID 31745603]; paracetamol [PMID 22230336]; phenethyl isothiocyanate [PMID 26678675]; sulforaphane [PMID 31838189]; sunitinib [PMID 31533062]; testosterone [PMID 21592394]; thimerosal [PMID 27188386]; trichostatin A [PMID 24935251, 26272509, 27188386]; valproic acid [PMID 21427059, 28001369, 29154799]; vorinostat [PMID 27188386].
SKA2 is in a complex with G3BP1; RORA.